Curated chemical-gene interactions, Comparative Toxicogenomics Database
Organism: organism not stated

The compound results in decreased activity of protein:
- IMPDH2 (PMID 12193749)

Interactions in context:
- ABCC2 protein results in increased metabolism of the compound (PMID 18498916)
- the compound inhibits the reaction [IL2 protein results in decreased expression of CDKN1B protein] (PMID 20736080)
- UGT1A9 protein results in increased metabolism of the compound (PMID 18498916)

Effects on cell and tissue processes:
- the compound results in increased apoptotic process, in Duodenum (PMID 10787235)
- Guanosine inhibits the reaction [the compound inhibits the reaction [[IL2 protein co-treated with IL15 protein] results in increased cell population proliferation]], in Killer Cells, Natural, Cells, Cultured (PMID 20736080)
- the compound inhibits the reaction [[IL2 protein co-treated with IL15 protein] results in increased cell population proliferation], in Killer Cells, Natural, Cells, Cultured (PMID 20736080)
- the compound results in increased positive regulation of activated T cell autonomous cell death, in T-Lymphocytes (PMID 10878284)

Compound: Mycophenolic Acid (MeSH D009173)
